Organism: Pseudomonas aeruginosa PAO1
Location: Cytoplasmic Membrane
General function: cation transport
Specific function: cation-transporting ATPase activity, nucleotide binding, metal ion binding

Protein: probable cation-transporting P-type ATPase (PA2435)